Phenyltoloxamine H1-Antihistamine Action (SMP0058916, PW059850)

Organism: Homo sapiens
Category: Metabolite Pathway / Drug Action

Description:
Phenyltoloxamine is a first-generation ethanolamine H1-antihistamine. H1-antihistamines interfere with the agonist action of histamine at the H1 receptor and are administered to attenuate inflammatory process in order to treat conditions such as allergic rhinitis, allergic conjunctivitis, and urticaria. Reducing the activity of the NF-κB immune response transcription factor through the phospholipase C and the phosphatidylinositol (PIP2) signalling pathways also decreases antigen presentation and the expression of pro-inflammatory cytokines, cell adhesion molecules, and chemotactic factors. Furthermore, lowering calcium ion concentration leads to increased mast cell stability which reduces further histamine release. First-generation antihistamines readily cross the blood-brain barrier and cause sedation and other adverse central nervous system (CNS) effects (e.g. nervousness and insomnia). Second-generation antihistamines are more selective for H1-receptors of the peripheral nervous system (PNS) and do not cross the blood-brain barrier. Consequently, these newer drugs elicit fewer adverse drug reactions.

Steps:
1. Transport: Calcium [Endoplasmic Reticulum] => Calcium [Cytoplasm]; transporter: Inositol 1,4,5-trisphosphate receptor type 1 (ITPR1)
2. Histamine H1 receptor (Homo sapiens)_Gαq (Homo sapiens)_Guanosine diphosphate_Gβγ (Homo sapiens) (HRH1, GNAQ, GNB1, GNG2) => Histamine_Histamine H1 receptor (Homo sapiens) (HRH1) + Guanosine triphosphate_Gαq (Homo sapiens) (GNAQ) + Gβγ (GNB1, GNG2); in Cell Membrane
3. Water + phosphatidylinositol 4,5-bisphosphate => 1,2-diacyl-sn-glycerol + Inositol 1,4,5-trisphosphate; enzyme: 1-phosphatidylinositol 4,5-bisphosphate phosphodiesterase beta-1 (PLCB1); in Cell Membrane

Regulation:
[Guanosine triphosphate:Gαq] activates (+) Phospholipase C, beta 1
Histamine activates (+) [Histamine H1 receptor:Gαq:Guanosine diphosphate:Gβγ]
1,2-Diacyl-sn-glycerol activates (+) protein kinase C beta
Inositol 1,4,5-trisphosphate activates (+) Inositol 1,4,5-trisphosphate receptor type 1 (ITPR1)
protein kinase C beta activates (+) Nuclear factor NF-kappa-B p105 subunit (NFKB1)
Calcium activates (+) protein kinase C beta
Phenyltoloxamine inhibits (-) [Histamine:Histamine H1 receptor]

Linked pathways:
Mast Cells Release Histamine via Histamine

Proteins:
Gβ (GNB1, P62873); Protein kinase C beta type (PRKCB, P05771); Inositol 1,4,5-trisphosphate receptor type 1 (ITPR1, Q14643); Guanine nucleotide-binding protein G(q) subunit alpha (GNAQ, P50148); 1-phosphatidylinositol 4,5-bisphosphate phosphodiesterase beta-1 (PLCB1, Q9NQ66); Gγ (GNG2, P59768); Nuclear factor NF-kappa-B p105 subunit (NFKB1, P19838); Histamine H1 receptor (HRH1, P35367)

Metabolites:
1,2-diacyl-sn-glycerol; Calcium; Guanosine diphosphate; Guanosine triphosphate; Histamine; Inositol 1,4,5-trisphosphate; Phenyltoloxamine; Water; phosphatidylinositol 4,5-bisphosphate

References:
PMID 22035879, PMID 7913608, PMID 2174351, PMID 13096396, PMID 11118617, PMID 10760467, PMID 9628581, PMID 27108799, PMID 3095147, PMID 16710414, PMID 10833460, PMID 17974005